Transferred to 5.6.1.4
EC 3.6.4.5
Class: Hydrolases > Acting on acid anhydrides > Acting on acid anhydrides to facilitate cellular and subcellular movement

Comment
- Transferred entry: minus-end-directed kinesin ATPase. Now EC 5.6.1.4, minus-end-directed kinesin ATPase

History
- EC 3.6.4.5 created 2000, deleted 2018
